Relations of Homo sapiens CLK4 in Comparative Toxicogenomics Database, through Pathway Commons
Pathway Commons computed the links between genes from records about chemicals. Many just mean that two genes share a chemical or a treatment in the cited papers.

CLK4 is affected by 2-palmitoylglycerol [PMID 37199045]; 5-iodotubercidin [PMID 26953159]; Arsenic Trioxide [PMID 20458559]; CGP 52608 [PMID 28238834]; FR900359 [PMID 37730182]; N(alpha)-methyl-L-tryptophan [PMID 31054353]; Resveratrol [PMID 23557933]; acrolein [PMID 32699268]; afimoxifene [PMID 21233418]; aflatoxin B1 [PMID 27153756]; alpha-pinene [PMID 32699268]; benzo[a]pyrene [PMID 27901495]; cisplatin [PMID 27392435]; cyclosporin A [PMID 21632981, 25270620, 25562108]; dicrotophos [PMID 28302478]; doxorubicin [PMID 29803840]; estrogen [PMID 21233418]; ethyl methanesulfonate [PMID 23649840]; formaldehyde [PMID 20655997]; geldanamycin [PMID 26705709]; hydrogen peroxide [PMID 18951874]; leflunomide [PMID 28988120]; methotrexate [PMID 24449571]; methyl methanesulfonate [PMID 23649840]; methylmercury chloride [PMID 28001369].
CLK4 is affected by ozone [PMID 32699268]; perfluorooctane-1-sulfonic acid [PMID 27153767]; silicon dioxide [PMID 19073995, 25351596]; sodium arsenite [PMID 28595984, 29319823, 34032870]; sunitinib [PMID 31533062]; thimerosal [PMID 27188386]; valproic acid [PMID 21427059, 23179753, 27188386, 28001369, 29154799]; volatile organic compound [PMID 32699268]; vorinostat [PMID 27188386].
CLK4 is in a complex with RORA.